wgn
Organism: Drosophila melanogaster
Protein name: Tumor necrosis factor receptor superfamily member wgn

Ligands in cell-cell communication lists:
egr (Tumor necrosis factor family member eiger): listed by FlyPhoneDB, FlyPhoneDB2; TNF alpha signaling pathway; high rank; annotation
BthD (Selenoprotein BthD): listed by FlyPhoneDB2; other; low rank; prediction
CG42780: listed by FlyPhoneDB2; other; low rank; prediction
CG9849 (PRADC1-like protein): listed by FlyPhoneDB2; other; low rank; prediction